One subsystem of Casini2022 - genome scale metabolic model (iMTD22IC) of Methanothermobacter thermautotrophicus Delta H (BioModels MODEL2211290001), a genome-scale metabolic model of Methanothermobacter thermautotrophicus str. Delta H: 2 reactions and 6 genes.

reaction | equation | compartment | EC | gene rule | PMID
SucCD: Succinate--CoA ligase ADP-forming | ATP + Coenzyme A, CoA-SH + Succinate -> ADP + Phosphate + Succinyl-CoA | cytosol | 6.2.1.5 | ISG35_04905 and ISG35_02600 | -
Kor: 2-oxoglutarate synthase | CO2 + Succinyl-CoA + reduced ferredoxin + Intracellular proton, H+_c <-> 2-Oxoglutarate + Coenzyme A, CoA-SH + oxidized ferredoxin | cytosol | 1.2.7.3 | ISG35_04885 and ISG35_04890 and ISG35_04895 and ISG35_04900 | -

Genes: ISG35_04905, ISG35_02600, ISG35_04885, ISG35_04890, ISG35_04895, ISG35_04900

Subsystem: Citrate Cycle (TCA)